Molindone
KEGG compound C07230

## Properties
Formula: C16H24N2O2
Exact mass: 276.1838
Mol weight: 276.37

## Comment
Same as: D08226

## Cross-references
CAS: 7416-34-4
PubChem: 9439
NIKKAJI: J8.932J
